An enzyme

Reaction:
Fully activates human clotting factor V by a single cleavage at the Trp-Tyr-Leu-Arg1545!Ser-Asn-Asn-Gly bond. Cattle, but not rabbit, factor V is cleaved, and no other proteins of the clotting system are attacked. Esterase activity is observed on Bz-Arg-OEt and Tos-Arg-OMe, and amidase activity on Phe-pipecolyl-Arg-NHPhNO2

This enzyme is snake venom factor V activator.
EC 3.4.21.95
Class: Hydrolases > Acting on peptide bonds (peptidases) > Serine endopeptidases

Comment:
Known from venom of Vipera russelli. Inhibited by di-isopropyl fluorophosphate, unlike the metallopeptidase russellysin (EC 3.4.24.58) that is specific for factor X [1]. In peptidase family S1 (trypsin family) [2].

History:
EC 3.4.21.95 created 1997

References:
Kisiel W and Canfield WM. Snake venom proteases that activate blood-coagulation factor V. Methods Enzymol 80 Pt C:275-85 (1981) PMID:7043192
Tokunaga F et al. The factor V-activating enzyme (RVV-V) from Russell's viper venom. Identification of isoproteins RVV-V alpha, -V beta, and -V gamma and their complete amino acid sequences. J Biol Chem 263:17471-81 (1988) PMID:3053712
